A human disease entry

Genes:
* GALT (galactose-1-phosphate uridylyltransferase)

Pathways:
* Galactose metabolism (hsa00052)

Networks:
* Galactose degradation (nt06023)

The disease described above: Galactose-1P uridylyltransferase deficiency
KEGG disease H02008
Also called: Classic galactosemia; Galactosemia type I
Category: Inherited metabolic disorder

Galactosemia type I results from mutations in GALT encoding the galactose-1-phosphate uridylyltransferase. It is the most commonly detected clinically severe form of galactosemia. Patients may develop a pathology that includes failure to thrive, vomiting, jaundice, and sometimes bacterial infection. In the long term, disabilities in learning, speech, ovarian function, and movement can manifest.

Parent group:
* Galactosemia

Classification:
* Human diseases in ICD-11 classification > 05 Endocrine, nutritional or metabolic diseases > Metabolic disorders > Inborn errors of metabolism > 5C51  Inborn errors of carbohydrate metabolism
* Pathway-based classification of diseases > Carbohydrate metabolism > nt06023  Galactose degradation

Cross-references:
* ICD-11: 5C51.40
* MeSH: D005693
* OMIM: 230400

References:
* Riehman K et al. Relationship between genotype, activity, and galactose sensitivity in yeast expressing patient alleles of human galactose-1-phosphate uridylyltransferase. J Biol Chem 276:10634-40 (2001) doi:10.1074/jbc.M009583200
* McCorvie TJ and Timson DJ. Structural and molecular biology of type I galactosemia: disease-associated mutations. IUBMB Life 63:949-54 (2011) doi:10.1002/iub.510
* Elsevier JP and Fridovich-Keil JL. The Q188R mutation in human galactose-1-phosphate uridylyltransferase acts as a partial dominant negative. J Biol Chem 271:32002-7 (1996) PMID:8943248
